SSB (small RNA binding exonuclease protection factor La)
Homo sapiens, OmniPath curated transcription factor targets

Targets, with the resources that list them (3):
- XIAP (X-linked inhibitor of apoptosis): TRRUST; PMID 10848591
- HAP1 (huntingtin associated protein 1): TRRUST; PMID 11781104
- LAMB1 (laminin subunit beta 1): TRRUST; PMID 21896617
